Candidate Homo sapiens genes, from OCR of the figure and alias matching: EIF2AK3, SREBF1, ACSL4, SCD, EIF2A, ATF4, LPCAT3, MTOR, ACSL3, CHAC1, STK11, KEAP1, NR4A1, SLC7A11, SLC3A2, GPX4, STING1, MFN1, MFN2, SLC39A7, CGAS, HERPUD1, CTSB

Caption: a Endoplasmic reticulum (ER) stress, in particular from the EIF2AK3-EIF2A-ATF3 pathway, plays a dual role in ferroptosis. ATF4 inhibits ferroptosis by promoting HSPA5-mediated GPX4 protein stabilization or SLC7A11 expression, whereas it induces ferroptosis by upregulation of CHAC1 to degrade GSH. In addition, ER stress induces Ca2+ influx to trigger ESCRT-III–mediated membrane repair, which prevents membrane damage during ferroptosis. b STING1, a transmembrane protein on the ER, is activated by oxidized 8-OHG or CTSB-mediated DNA damage. STING1 then promotes ferroptosis by autophagy or an MFN1/MFN2 mediated-mitochondrial fusion pathway. c The ER enzyme SCD, a target gene of SREBP1, is essential for the biosynthesis of MUFA. ACSL3 is responsible for the activation of MUFA, which competitively inhibits PUFA-induced ferroptosis. SREBP1-SCD can be activated by the PI3K-AKT-MTOR pathway, a double mutation of STK11 and KEAP1, or the FBW7-NR4A1 pathway. d Zinc ions (Zn2+) can induce ferroptosis. The inhibition of zinc transporter SLC39A7 on the ER can trigger the expression of the ER stress-associated gene HERPUD1, which drives ferroptosis resistance. Abbreviations: ACSL3 acyl-CoA synthetase long-chain family member 3, ACSL4 acyl-CoA synthetase long-chain family member 4, ALOX lipoxygenase, ATF4 activating transcription factor 4, CGAS cyclic GMP-AMP synthase, CHAC1 ChaC glutathione-specific gamma-glutamylcyclotransferase 1, CTSB cathepsin B, EIF2A eukaryotic translation initiation factor 2A, EIF2AK3/PERK eukaryotic translation initiation factor 2 alpha kinase 3, ESCRT-III endosomal sorting complex required for transport-III, GPX4 glutathione peroxidase 4, GSH glutathione, HERPUD1 homocysteine inducible ER protein with ubiquitin-like domain 1, HSPA5/GRP78/BIP heat shock protein family A (Hsp70) member 5, LPCAT3 lysophosphatidylcholine acyltransferase 3, MFN1 mitofusin 1, MFN2 mitofusin 2, MTOR mechanistic target of rapamycin kinase, MUFA monounsaturated fatty acid, PI3K phosphatidylinositol-4,5-bisphosphate 3-kinase, PLOOH phospholipid hydroperoxide, PUFA polyunsaturated fatty acid, SCD/SCD1 stearoyl-CoA desaturase, SLC39A7/ZIP7 solute carrier family 39 member 7, SLC3A2 solute carrier family 3 member 2, SLC7A11 solute carrier family 7 member 11, SREBF1/SREBP1 sterol regulatory element-binding transcription factor 1, STING1/TMEM173 stimulator of interferon response cGAMP interactor 1.
Paper: Organelle-specific regulation of ferroptosis. Xin Chen, et al. Cell Death Differ. 2021 Oct;28(10):2843-2856. PMC8481335, F4
Pathway figure: Endoplasmic reticulum in ferroptosis
